Phthalide
KEGG compound C18611

## Properties
- Formula: C8H2Cl4O2
- Exact mass: 269.8809
- Mol weight: 271.91

## Classification
- Pesticides > Pesticides > Fungicides > Organochlorine fungicides

## Cross-references
- CAS: 27355-22-2
- PubChem: 124489285
- ChEBI: 47617
- PDB-CCD: PHH[PDBj]
